Regulon: Zur regulon
Organism: Petrotoga mobilis SJ95
Source: RegPrecise 3
Regulator type: Transcription factor
Regulation mode: repressor
Size: 4 genes in 1 operons
Method: comparative genomics reconstruction; positions are relative to the first gene's start codon
Biological process: Zinc homeostasis
Effector: Zinc ion, (Zn2+)
Regulator family: FUR
Regulator locus tag: Pmob_0990
Regulog: Zur - Thermotogales

Regulated operons:
Operon zur-znuA-znuC-znuB
  Sites: ATGCTTATGCAAATCAGTTGCAA at -97 (score 5.8); TTGCAAAAACAAATCGTTTGCAT at -80 (score 5.8)
  zur (Pmob_0990): Zinc uptake transcriptional regulator, Fur family
  znuA (Pmob_0989): Zinc uptake ABC transport system, zinc-binding protein
  znuC (Pmob_0988): Zinc uptake ABC transport system, ATP-binding protein
  znuB (Pmob_0987): Zinc uptake ABC transport system, permease protein
